Pathway: pyridoxine 5'-phosphate biosynthesis
Organism: Bordetella parapertussis (strain 12822 / ATCC BAA-587 / NCTC 13253)

Class: Cofactor biosynthesis

Sub-pathway: pyridoxine 5'-phosphate from D-erythrose 4-phosphate
Step 3 of 5: Phosphoserine aminotransferase, gene serC (BPP3133), UniProt Q7W5Z9, EC 2.6.1.52
  O-phospho-L-serine + 2-oxoglutarate = 3-phosphooxypyruvate + L-glutamate [RHEA:14329]
  4-(phosphooxy)-L-threonine + 2-oxoglutarate = (R)-3-hydroxy-2-oxo-4-phosphooxybutanoate + L-glutamate [RHEA:16573]
  Cofactors: pyridoxal 5'-phosphate
  Location: Cytoplasm
  Function: Catalyzes the reversible conversion of 3-phosphohydroxypyruvate to phosphoserine and of 3-hydroxy-2-oxo-4-phosphonooxybutanoate to phosphohydroxythreonine.
  Evidence for the pathway: by sequence model
Step 5 of 5: Pyridoxine 5'-phosphate synthase, gene pdxJ (BPP1762), UniProt Q7W9J7, EC 2.6.99.2
  3-amino-2-oxopropyl phosphate + 1-deoxy-D-xylulose 5-phosphate = pyridoxine 5'-phosphate + phosphate + 2 H2O + H(+) [RHEA:15265]
  Location: Cytoplasm
  Evidence for the pathway: by sequence model
